Pathway: glycine biosynthesis
Organism: Neisseria meningitidis serogroup A / serotype 4A (strain DSM 15465 / Z2491)

Class: Amino-acid biosynthesis

Sub-pathway: glycine from L-serine
Step 1 of 1: Serine hydroxymethyltransferase, gene glyA (NMA1254), UniProt Q9XAY7, EC 2.1.2.1
  (6R)-5,10-methylene-5,6,7,8-tetrahydrofolate + glycine + H2O = (6S)-5,6,7,8-tetrahydrofolate + L-serine [RHEA:15481]
  Cofactors: pyridoxal 5'-phosphate
  Location: Cytoplasm
  Function: Catalyzes the reversible interconversion of serine and glycine with tetrahydrofolate (THF) serving as the one-carbon carrier. This reaction serves as the major source of one-carbon groups required for the biosynthesis of purines, thymidylate, methionine, and other important biomolecules. Also exhibits THF-independent aldolase activity toward beta-hydroxyamino acids, producing glycine and aldehydes, via a retro-aldol mechanism.
  Evidence for the pathway: by sequence model
